A KEGG ortholog group

Functional classification
KEGG Orthology (KO) > Brite Hierarchies > Protein families: metabolism > Cytochrome P450
Cytochrome P450 > Cytochrome P450, animal type > CYP6 family

Name of this ortholog: cytochrome P450 family 6
KEGG ortholog K14999
Symbol: CYP6
EC: 1.14.-.-

Genes in model organisms
Drosophila melanogaster (fruit fly): Cyp6a22, Cyp6a17, Cyp6a23, Cyp6a19, Cyp6a20, Cyp6a9, Cyp6a21, Cyp6a8, Cyp6d4, Cyp6a18, Cyp6t1, Cyp6v1, Cyp6a13, Cyp6d5, Cyp6u1, Cyp6d2, Cyp6a16, Cyp6w1, Cyp6g1, Cyp6t3, Cyp6a14, Cyp6g2, Cyp6a2

References
Waters LC et al. Possible involvement of the long terminal repeat of transposable element 17.6 in regulating expression of an insecticide resistance-associated P450 gene in Drosophila. Proc Natl Acad Sci U S A 89:4855-9 (1992) PMID:1317576 [CYP6A2]
Festucci-Buselli RA et al. Expression of Cyp6g1 and Cyp12d1 in DDT resistant and susceptible strains of Drosophila melanogaster. Insect Mol Biol 14:69-77 (2005) PMID:15663776 [CYP6G1]
Chen S and Li X. Transposable elements are enriched within or in close proximity to xenobiotic-metabolizing cytochrome P450 genes. BMC Evol Biol 7:46 (2007) doi:10.1186/1471-2148-7-46
